EC 1.3.7.8: benzoyl-CoA reductase (BRENDA) (part 1 of 2)
Synonyms: Benzoyl-CoA reductase (dearomatizing), Reductase, benzoyl coenzyme A (dearomatizing), benzoyl-CoA reductase, BCR, BamBCDEFGHI complex, MbR, ATP-dependent class I benzoyl-CoA reductase, ATP-dependent benzoyl-CoA reductase (class I), class I BCR, halobenzoyl-CoA reductase, BamB, class II benzoyl-CoA reductase complex, class I benzoyl-CoA reductase, class I BzCoA reductase, 3-methylbenzoyl-CoA reductase, ATP-dependent BCR, MBRTcl, BCRTar, class II benzoyl-coenzyme A reductase complex, class II BCR complex, 1,5-dienoyl-CoA:methyl viologen oxidoreductase, DCO, tungsten-dependent benzoyl-coenzyme A reductase
BRENDA pathways: benzoyl-CoA degradation
KEGG pathways: Benzoate degradation; Microbial metabolism in diverse environments
MetaCyc pathways: benzoyl-CoA degradation II (anaerobic); benzoyl-CoA degradation III (anaerobic)

Protein in Thauera aromatica: studied in [Schneider 1997, Boll  1998, Boll 1997, Boll 1995, Breese 1998, Boll 2000, Heider 1998, Mobitz 2004, Unciuleac 2001, Carmona 2005, Thiele 2008]; bcrA (O87876) (A-subunit of benzoyl-CoA reductase; all the Thauera strains and the isolates from the genera Acidovorax, Bradyrhizobium, Paracoccus, Ensifer, and Pseudomonas have bcr-type benzoyl-CoA reductases with amino acid sequence similarities of more than 97%) [Song 2005]; bcrA (O87876), bcrB (O87875), bcrC (O87874), bcrD (O87877) (genes encoding the subunits A-D of BCRTar) [BRENDA reference 763255]
Reaction and mechanism in Thauera aromatica: cyclohexa-1,5-diene-1-carbonyl-CoA + oxidized ferredoxin + 2 ADP + 2 phosphate = benzoyl-CoA + reduced ferredoxin + 2 ATP + 2 H2O (Birch-like reduction with base-catalyzed rearrangement to 1,5-diene) [Boll 2000]; cyclohexa-1,5-diene-1-carbonyl-CoA + oxidized ferredoxin + 2 ADP + 2 phosphate = benzoyl-CoA + reduced ferredoxin + 2 ATP + 2 H2O (ATP-binding switch is rather fast, reverse switch back of MgADP-bound enzyme is considered rate-limiting, binding of nucleotides does not affect redox potential of 4Fe-4S clusters) [Mobitz 2004]; cyclohexa-1,5-diene-1-carbonyl-CoA + oxidized ferredoxin + 2 ADP + 2 phosphate = benzoyl-CoA + reduced ferredoxin + 2 ATP + 2 H2O (Birch-like mechanism) [Mobitz 2004]; cyclohexa-1,5-diene-1-carbonyl-CoA + oxidized ferredoxin + 2 ADP + 2 phosphate = benzoyl-CoA + reduced ferredoxin + 2 ATP + 2 H2O (ATP-hydrolysis-driven electron transfer with transient formation of a phosphorylated enzyme, ATPase- and autophosphatase-partial activities exhibit identical redox dependencies) [Unciuleac 2001]
Natural substrates and products in Thauera aromatica: Benzoyl-CoA + reduced acceptor + ATP -> ? (key enzyme of anaerobic aromatic metabolism) [Boll 1997, Boll 1995]; benzoyl-CoA + reduced acceptor + ATP + H2O -> cyclohexa-1,5-diene-1-carbonyl-CoA + acceptor + ADP + phosphate (central enzyme in the anaerobic degradation of organic carbon) [Song 2005]; benzoyl-CoA + reduced acceptor + ATP + H2O -> cyclohexa-1,5-diene-1-carbonyl-CoA + acceptor + ADP + phosphate (the enzyme is involved in the anaerobic catabolism of benzoate) [Carmona 2005]; benzoyl-CoA + reduced ferredoxin + ATP + H2O -> cyclohexa-1,5-diene-1-carboxyl-CoA + oxidized ferredoxin + ADP + phosphate [Thiele 2008]; 2-chlorobenzoyl-CoA + reduced ferredoxin + 2 ATP + 2 H2O -> 2-chlorocyclohexa-1,5-diene-1-carbonyl-CoA + oxidized ferredoxin + 2 ADP + 2 phosphate (low activity) [BRENDA reference 763255]; 2-fluorobenzoyl-CoA + reduced ferredoxin + 2 ATP + 2 H2O -> 2-fluorocyclohexa-1,5-diene-1-carbonyl-CoA + oxidized ferredoxin + 2 ADP + 2 phosphate [BRENDA reference 763255]; 2-methylbenzoyl-CoA + reduced ferredoxin + 2 ATP + 2 H2O -> 2-methylcyclohexa-1,5-diene-1-carbonyl-CoA + oxidized ferredoxin + 2 ADP + 2 phosphate (best substrate of enzyme BCRTar) [BRENDA reference 763255]; 3-chlorobenzoyl-CoA + reduced ferredoxin + 2 ATP + 2 H2O -> 3-chlorocyclohexa-1,5-diene-1-carbonyl-CoA + oxidized ferredoxin + 2 ADP + 2 phosphate [BRENDA reference 763255]; 3-fluorobenzoyl-CoA + reduced ferredoxin + 2 ATP + 2 H2O -> 3-fluorocyclohexa-1,5-diene-1-carbonyl-CoA + oxidized ferredoxin + 2 ADP + 2 phosphate [BRENDA reference 763255]; 3-hydroxybenzoyl-CoA + reduced ferredoxin + 2 ATP + 2 H2O -> 3-hydroxycyclohexa-1,5-diene-1-carbonyl-CoA + oxidized ferredoxin + 2 ADP + 2 phosphate (low activity) [BRENDA reference 763255]; 3-methylbenzoyl-CoA + reduced ferredoxin + 2 ATP + 2 H2O -> 3-methylcyclohexa-1,5-diene-1-carbonyl-CoA + oxidized ferredoxin + 2 ADP + 2 phosphate [BRENDA reference 763255]; 4-fluorobenzoyl-CoA + reduced ferredoxin + 2 ATP + 2 H2O -> 4-fluorocyclohexa-1,5-diene-1-carbonyl-CoA + oxidized ferredoxin + 2 ADP + 2 phosphate (low activity) [BRENDA reference 763255]; benzoyl-CoA + reduced ferredoxin + 2 ATP + 2 H2O -> cyclohexa-1,5-diene-1-carbonyl-CoA + oxidized ferredoxin + 2 ADP + 2 phosphate (high activity) [BRENDA reference 763255]
Substrates and products in Thauera aromatica: benzoyl-CoA + reduced acceptor + ATP -> cyclohexa-1,5-diene-1-carbonyl-CoA + acceptor + ADP + phosphate [Boll  1998, Breese 1998]; benzoyl-CoA + reduced acceptor + ATP => cyclohexa-1,5-diene-1-carbonyl-CoA + acceptor + ADP + phosphate [Boll 1997]; NH2OH + ATP + H2O -> ? [Boll 1997, Boll 1995]; 2-aminobenzoyl-CoA + reduced methyl viologen + ATP -> ? (at 18% of the activity relative to benzoyl-CoA) [Boll 1995]; 2-fluorobenzoyl-CoA + reduced methyl viologen + ATP -> ? (at 78% of the activity relative to benzoyl-CoA) [Boll 1995]; 2-fluorobenzoyl-CoA + reduced methyl viologen + ATP -> ? (at 10% of the activity relative to benzoyl-CoA) [Boll 1995]; 3-fluorobenzoyl-CoA + reduced methyl viologen + ATP -> ? (at 23% of the activity relative to benzoyl-CoA) [Boll 1995]; 3-hydroxybenzoyl-CoA + reduced methyl viologen + ATP -> ? (at 12% of the activity relative to benzoyl-CoA) [Boll 1995]; 3-methylbenzoyl-CoA + reduced methyl viologen + ATP -> ? (at 12% of the activity relative to benzoyl-CoA) [Boll 1995]; 4-hydroxybenzoyl-CoA + reduced methyl viologen + ATP -> 4-hydroxycyclohexa-1,5-diene-1-carbonyl-CoA + oxidized methyl viologen + ADP + phosphate (at 5% of the activity relative to benzoyl-CoA) [Boll 1995]; azide + ATP + H2O -> ? [Boll 1995]; benzoyl-CoA + reduced acceptor + ATP -> cyclohexa-1,5-diene-1-carbonyl-CoA + acceptor + ADP + phosphate (acceptor: Ti3+, reduced methyl viologen) [Boll 1995]; in absence of benzoyl-CoA the enzyme exhibits oxygen-sensitive ATPase activity [Boll 1995]; N-methylhydroxylamine + ATP + H2O -> ? [Boll 1995]; O-methylhydroxylamine + ATP + H2O -> ? [Boll 1995]; benzoyl-CoA + reduced ferredoxin + ATP -> cyclohexa-1,5-diene-1-carbonyl-CoA + ferredoxin + ADP + phosphate [Boll 2000]; reduction of aromatic ring requires 2 mol of ATP per mol of benzoyl-CoA [Boll 2000]; 2-amino-benzoyl-CoA + reduced methyl viologen + ATP -> 2-amino-cyclohexa-1,5-diene-1-carbonyl-CoA + methyl viologen + ADP + phosphate (at 11% of the velocity of benzoyl-CoA) [Mobitz 2004]; 2-chloro-benzoyl-CoA + reduced methyl viologen + ATP -> 2-chloro-cyclohexa-1,5-diene-1-carbonyl-CoA + methyl viologen + ADP + phosphate (at 106% of the velocity of benzoyl-CoA) [Mobitz 2004]; 2-fluoro-benzoyl-CoA + reduced methyl viologen + ATP -> 2-fluoro-cyclohexa-1,5-diene-1-carbonyl-CoA + methyl viologen + ADP + phosphate (at 145% of the velocity of benzoyl-CoA) [Mobitz 2004]; 2-hydroxy-benzoyl-CoA + reduced methyl viologen + ATP -> 2-hydroxy-cyclohexa-1,5-diene-1-carbonyl-CoA + methyl viologen + ADP + phosphate (at 64% of the velocity of benzoyl-CoA) [Mobitz 2004]
Substrates and products in Thauera aromatica: 3-fluoro-benzoyl-CoA + reduced methyl viologen + ATP -> 3-fluoro-cyclohexa-1,5-diene-1-carbonyl-CoA + methyl viologen + ADP + phosphate (at 31% of the velocity of benzoyl-CoA) [Mobitz 2004]; benzoyl-CoA + reduced methyl viologen + ATP -> cyclohexa-1,5-diene-1-carbonyl-CoA + methyl viologen + ADP + phosphate [Mobitz 2004]; furan-2-carbonyl-CoA + reduced methyl viologen + ATP -> ? + methyl viologen + ADP + phosphate (at 28% of the velocity of benzoyl-CoA) [Mobitz 2004]; no substrate: furan-3-carbonyl-CoA, pyrrole-2-carbonyl-CoA, pyridine-4-carbonyl-CoA, 4-fluoro-benzoyl-CoA [Mobitz 2004]; pyridine-2-carbonyl-CoA + reduced methyl viologen + ATP -> ? + methyl viologen + ADP + phosphate (at 67% of the velocity of benzoyl-CoA) [Mobitz 2004]; pyridine-4-carbonyl-CoA + reduced methyl viologen + ATP -> ? + methyl viologen + ADP + phosphate (at 41% of the velocity of benzoyl-CoA) [Mobitz 2004]; thiophene-2-carbonyl-CoA + reduced methyl viologen + ATP -> ? + methyl viologen + ADP + phosphate (at 144% of the velocity of benzoyl-CoA) [Mobitz 2004]; thiophene-3-carbonyl-CoA + reduced methyl viologen + ATP -> ? + methyl viologen + ADP + phosphate (at 10% of the velocity of benzoyl-CoA) [Mobitz 2004]; benzoyl-CoA + reduced acceptor + ATP + H2O -> cyclohexa-1,5-diene-1-carbonyl-CoA + acceptor + ADP + phosphate [Carmona 2005]; enzyme MBRTcl preferentially dearomatizes meta-substituted BzCoA analogues containing methyl-, chloro-, or hydroxy-functionalities. With these substrates, relative specific activities compared with BzCoA are substantially higher with enzyme MBRTcl than with BCRTar from Thauera aromatica. MBRTcl also converts para-substituted halo- and methyl-BzCoA analogues that are not converted by BCRTar. Exceptions are 3-fluoro- and 4-fluorobenzoyl-CoA that serve as substrates for both enzymes. Neither of the two enzymes reduces heterocyclic nicotinoyl-CoA, and 4-hydroxybenzoyl-CoA is a poor substrate for both enzymes. Enzyme BCRTar also shows no or poor activity with 4-methylbenzoyl-CoA, 4-ethylbenzoyl-CoA, 4-chlorobenzoyl-CoA, 2-bromobenzoyl-CoA, 4-bromobenzoyl-CoA, and 2-hydroxybenzoyl-CoA. Formation of the corresponding two electron-reduced 1,5-dienoyl-CoA analogues is confirmed by ESI-Q-TOF-MS analysis, substrate specificity, overview. The activity enzyme assay uses Ti(III) citrate as artificial electron donor [BRENDA reference 763255]
Cofactors in Thauera aromatica: FAD (contains 0.25-0.3 mol FAD per mol of enzyme) [Boll  1998]; Ferredoxin (contains ferredoxin) [Boll  1998]; flavin (contains 0.3 mol flavin or flavin-like compound per mol of enzyme) [Boll 1995]; Ferredoxin [Thiele 2008, BRENDA reference 763255]; ATP [BRENDA reference 763255]; Fe-S center (presence of three [4Fe-4S] clusters) [BRENDA reference 763255]; the enzyme BCRTar is fully active with Ti(III) citrate, dithionite, and reduced methyl viologen [BRENDA reference 763255]
Metals and ions in Thauera aromatica: Iron (contains 7.6 mol iron per mol of enzyme) [Boll  1998]; Iron (contains two [4Fe-4S]clusters) [Boll  1998]; Iron (contains two separate [2Fe-2S]clusters and two interacting [4Fe-4S]clusters) [Boll 1997]; Mg2+ (MgATP2- is required for activity) [Boll 1997]; Co2+ (15% of the activity with Mg2+) [Boll 1995]; Fe2+ (35% of the activity with Mg2+) [Boll 1995]; Iron (contains 10.8 mol Fe and 10.5 mol acid-labile sulfur per mol of enzyme) [Boll 1995]; Mg2+ (specific for MgATP2-) [Boll 1995]; Mn2+ (52% of the activity with Mg2+) [Boll 1995]; Zinc (contains 0.5 mol of Zn per mol of enzyme) [Boll 1995]; Fe2+ (in the iron-sulfur clusters, 12.0 iron ions per BCRTar as determined by a spectrophotometric assay, suggesting the presence of three [4Fe-4S] clusters) [BRENDA reference 763255]; Mg2+ (required) [BRENDA reference 763255]
Activators (+) in Thauera aromatica: adenosine 5'-[beta,gamma-imido]triphosphate (potent inhibitor) [Boll 1997]; adenosine 5'-[beta,gamma-methylene]triphosphate (inhibition only at high concentration, above 10 mM, in presence of 5 mM MgATP2-) [Boll 1997]
Inhibitors (-) in Thauera aromatica: ADP (competitive with respect to ATP) [Boll 1997]; 2,2'-bipyridyl [Boll 1995]; Acetylene [Boll 1995]; ATP (above 12 mM) [Boll 1995]; ethylene [Boll 1995]; 4-fluoro-benzoyl-CoA [Mobitz 2004]; O2 (the enzyme is severely susceptible to loss of activity upon contact with oxygen with a half-life time in air of around 20 s) [BRENDA reference 763255]
Ki in Thauera aromatica: 0.54 mM for 4-fluoro-benzoyl-CoA [Mobitz 2004]
KM in Thauera aromatica: 0.015 mM for benzoyl-CoA [Boll 1997, Boll 1995]; 0.15 mM for NH2OH [Boll 1997, Boll 1995]; 0.6 mM for ATP [Boll 1995]; detailed kinetic analysis [Mobitz 2004]; 0.019 mM for 2-amino-benzoyl-CoA [Mobitz 2004]; 0.037 mM for benzoyl-CoA [Mobitz 2004]; 0.043 mM for 3-fluoro-benzoyl-CoA [Mobitz 2004]; 0.056 mM for 2-hydroxy-benzoyl-CoA [Mobitz 2004]; 0.066 mM for 2-chloro-benzoyl-CoA [Mobitz 2004]; 0.094 mM for thiophene-2-carbonyl-CoA [Mobitz 2004]; 0.152 mM for 2-fluoro-benzoyl-CoA [Mobitz 2004]; 0.375 mM for pyridine-2-carbonyl-CoA [Mobitz 2004]; 0.625 mM for pyridine-4-carbonyl-CoA [Mobitz 2004]; 2.5 mM for furan-2-carbonyl-CoA [Mobitz 2004]
Specific activity in Thauera aromatica: 0.55 µmol/min/mg [Boll 1995]; 0.25 µmol/min/mg [Thiele 2008]; 0.093 µmol/min/mg (pH 7.3, 30°C, benzoyl-CoA reduction activity) [BRENDA reference 763255]
Function in Thauera aromatica: evolution (class I BCRs belong to the BCR/2-hydroxyacyl-CoA dehydratase (HAD) radical enzyme family, which are all composed of two functional modules. The reductase from Thauera chlorobenzoica represents the prototype of a distinct subclass of ATP-dependent BCRs that are proposed to be involved in the degradation of methyl-substituted BzCoA analogues. Phylogenetic tree of the BCR/HAD family of radical enzymes, overview. Discovery of another subclass of ATP-dependent BCRs putatively specific for the conversion of 3- or 4-methyl-BzCoA, the phylogenetic analysis of the designated active-site subunits of class I BCRs (referred to as BcrB or BzdO) shows that MBR-like enzymes do not affiliate with Thauera and Azoarcus subclass BCRs. Instead, they group with a separated cluster of class I BCRs from alpha,beta,delta-proteobacteria but also from a number of distinct phyla, thus referred to as the MBR subclass of ATP-dependent BCRs) [BRENDA reference 763255]; metabolism (catalytically versatile benzoyl-CoA reductase is the key enzyme in the degradation of methyl- and halobenzoates in denitrifying bacteria) [BRENDA reference 763255]; physiological function (BCRTar and MBRTcl both catalyze the Ti(III) citrate-dependent reduction of BzCoA to 1,5-dienoyl-CoA, strictly depended on the presence of MgATP) [BRENDA reference 763255]
Source tissue in Thauera aromatica: culture condition:L-phenylalanine-grown cell [Schneider 1997]; cell culture (cells grown on mixtures of non-aromatic acids plus benzoate contain higher amounts of the enzyme as compared to cells grown on the nonaromatic acids alone) [Heider 1998]
Subunits in Thauera aromatica: tetramer (1 * 32000 + 1 * 38000 + 1 * 45000 + 1 * 48000, SDS-PAGE) [Boll 1995]; heterotetramer (the enzyme is consisting of subunits A-D) [BRENDA reference 763255]
Molecular weight in Thauera aromatica: MW of ferredoxin: 9659 [Boll  1998]; 32000 Da (1 * 32000 + 1 * 38000 + 1 * 45000 + 1 * 48000, SDS-PAGE) [Boll 1995]; 38000 Da (1 * 32000 + 1 * 38000 + 1 * 45000 + 1 * 48000, SDS-PAGE) [Boll 1995]; 45000 Da (1 * 32000 + 1 * 38000 + 1 * 45000 + 1 * 48000, SDS-PAGE) [Boll 1995]; 48000 Da (1 * 32000 + 1 * 38000 + 1 * 45000 + 1 * 48000, SDS-PAGE) [Boll 1995]; 170000 Da (gel filtration) [Boll 1995]; 168000 Da (gel filtration) [BRENDA reference 763255]
pH optimum in Thauera aromatica: 7 [Schneider 1997, Mobitz 2004]; 7.2-7.5 [Boll 1995]; 7.3 [BRENDA reference 763255]
pH range in Thauera aromatica: 6.6-8.2 (50% of maximal activity at pH 6.6 and 8.2, less than 10% of maximal activity at pH 6.2 and 8.7) [Boll 1995]; 6.5-8 [Mobitz 2004]; 6-9 (inactive below pH 6.0 and above pH 9.0) [BRENDA reference 763255]
Stability in Thauera aromatica: oxygen-sensitive [Boll 1995]
Oxidation stability in Thauera aromatica: the enzyme is severely susceptible to loss of activity upon contact with oxygen with a half-life time in air of around 20 s [BRENDA reference 763255]
Cloning in Thauera aromatica: cloning and sequencing of ferredoxin [Boll  1998]; recombinant expression of Strep-tagged enzyme in Escherichia coli strain MC4100 [BRENDA reference 763255]
Purification in Thauera aromatica: recombinant Strep-tagged enzyme from Escherichia coli strain MC4100 by affinity chromatography and ultrafiltration [BRENDA reference 763255]
Application in Thauera aromatica: analysis (the detection of benzoyl-CoA reductase genes from bacterial pure cultures and environmental samples can be used to determine the genetic capability for anaerobic degradation of aromatic compounds and to monitor the anaerobic degradation of many different aromatic compounds in the environment. Sequence divergence of benzoyl-CoA reductase genes could be used to identify and distinguish among different bacterial populations degrading aromatic compounds in various environments. Microarray or real-time PCR amplification with specific primers for different types of benzoyl-CoA reductase genes could be applicable in environmental studies to determine which types are dominant and activated in particular environmental conditions and to evaluate the population response to variation in environmental factors. The first step in this approach is described) [Song 2005]
Names used in Thauera aromatica: benzoyl-CoA reductase [Thiele 2008]; ATP-dependent BCR [BRENDA reference 763255]; BCR [BRENDA reference 763255]; BCRTar [BRENDA reference 763255]; class I benzoyl-CoA reductase [BRENDA reference 763255]; class I BzCoA reductase [BRENDA reference 763255]

Protein in Thauera chlorobenzoica: all the Thauera strains and the isolates from the genera Acidovorax, Bradyrhizobium, Paracoccus, Ensifer, and Pseudomonas have bcr-type benzoyl-CoA reductases with amino acid sequence similarities of more than 97% [Song 2005]; studied in [Kuntze 2011]; A0A1H5S3R7, A0A1L6FDJ2, A0A1H5S371, A0A1L6FDS4 (genes encoding the subunits A-D of MBRTcl) [BRENDA reference 763255]
Natural substrates and products in Thauera chlorobenzoica: benzoyl-CoA + reduced acceptor + ATP + H2O -> cyclohexa-1,5-diene-1-carbonyl-CoA + acceptor + ADP + phosphate (central enzyme in the anaerobic degradation of organic carbon) [Song 2005]; 3-bromobenzoyl-CoA + reduced ferredoxin + 2 ATP + 2 H2O -> 3-bromocyclohexa-1,5-diene-1-carbonyl-CoA + oxidized ferredoxin + 2 ADP + 2 phosphate [Kuntze 2011, BRENDA reference 763255]; 3-chlorobenzoyl-CoA + reduced ferredoxin + 2 ATP + 2 H2O -> 3-chlorocyclohexa-1,5-diene-1-carbonyl-CoA + oxidized ferredoxin + 2 ADP + 2 phosphate [Kuntze 2011, BRENDA reference 763255]; 3-fluorobenzoyl-CoA + reduced ferredoxin + 2 ATP + 2 H2O -> 3-fluorocyclohexa-1,5-diene-1-carbonyl-CoA + oxidized ferredoxin + 2 ADP + 2 phosphate [Kuntze 2011, BRENDA reference 763255]; benzoyl-CoA + reduced ferredoxin + 2 ATP + 2 H2O -> cyclohexa-1,5-diene-1-carbonyl-CoA + oxidized ferredoxin + 2 ADP + 2 phosphate [Kuntze 2011, BRENDA reference 763255]; the enzyme catalyzes ATP-dependent reductive dehalogenation of 3-chloro/3-bromobenzoyl-CoA to benzoyl-CoA, whereas 3-fluorobenzoyl-CoA is converted to a fluorinated cyclic dienoyl-CoA compound. Reductive dechlorination/debromination of 3-Cl-/3-Br-benzoyl-CoA catalyzed by class I BCR yielding benzoyl-CoA, the latter is subsequently dearomatized by the same enzyme. The elimination of HCl/HBr may occur enzymatically or spontaneously [Kuntze 2011]; 2-bromobenzoyl-CoA + reduced ferredoxin + 2 ATP + 2 H2O -> 2-bromocyclohexa-1,5-diene-1-carbonyl-CoA + oxidized ferredoxin + 2 ADP + 2 phosphate [BRENDA reference 763255]; 2-chlorobenzoyl-CoA + reduced ferredoxin + 2 ATP + 2 H2O -> 2-chlorocyclohexa-1,5-diene-1-carbonyl-CoA + oxidized ferredoxin + 2 ADP + 2 phosphate [BRENDA reference 763255]; 2-fluorobenzoyl-CoA + reduced ferredoxin + 2 ATP + 2 H2O -> 2-fluorocyclohexa-1,5-diene-1-carbonyl-CoA + oxidized ferredoxin + 2 ADP + 2 phosphate [BRENDA reference 763255]; 2-hydroxybenzoyl-CoA + reduced ferredoxin + 2 ATP + 2 H2O -> 2-hydroxycyclohexa-1,5-diene-1-carbonyl-CoA + oxidized ferredoxin + 2 ADP + 2 phosphate [BRENDA reference 763255]; 2-methylbenzoyl-CoA + reduced ferredoxin + 2 ATP + 2 H2O -> 2-methylcyclohexa-1,5-diene-1-carbonyl-CoA + oxidized ferredoxin + 2 ADP + 2 phosphate [BRENDA reference 763255]; 3-hydroxybenzoyl-CoA + reduced ferredoxin + 2 ATP + 2 H2O -> 3-hydroxycyclohexa-1,5-diene-1-carbonyl-CoA + oxidized ferredoxin + 2 ADP + 2 phosphate [BRENDA reference 763255]; 3-methylbenzoyl-CoA + reduced ferredoxin + 2 ATP + 2 H2O -> 3-methylcyclohexa-1,5-diene-1-carbonyl-CoA + oxidized ferredoxin + 2 ADP + 2 phosphate [BRENDA reference 763255]
Natural substrates and products in Thauera chlorobenzoica: 4-bromobenzoyl-CoA + reduced ferredoxin + 2 ATP + 2 H2O -> 4-bromocyclohexa-1,5-diene-1-carbonyl-CoA + oxidized ferredoxin + 2 ADP + 2 phosphate [BRENDA reference 763255]; 4-chlorobenzoyl-CoA + reduced ferredoxin + 2 ATP + 2 H2O -> 4-chlorocyclohexa-1,5-diene-1-carbonyl-CoA + oxidized ferredoxin + 2 ADP + 2 phosphate [BRENDA reference 763255]; 4-ethylbenzoyl-CoA + reduced ferredoxin + 2 ATP + 2 H2O -> 4-ethylcyclohexa-1,5-diene-1-carbonyl-CoA + oxidized ferredoxin + 2 ADP + 2 phosphate [BRENDA reference 763255]; 4-fluorobenzoyl-CoA + reduced ferredoxin + 2 ATP + 2 H2O -> 4-fluorocyclohexa-1,5-diene-1-carbonyl-CoA + oxidized ferredoxin + 2 ADP + 2 phosphate [BRENDA reference 763255]; 4-methylbenzoyl-CoA + reduced ferredoxin + 2 ATP + 2 H2O -> 4-methylcyclohexa-1,5-diene-1-carbonyl-CoA + oxidized ferredoxin + 2 ADP + 2 phosphate [BRENDA reference 763255]
Substrates and products in Thauera chlorobenzoica: 3-fluorobenzoyl-CoA + reduced ferredoxin + 2 ATP + 2 H2O -> 3-fluorocyclohexa-1,5-diene-1-carbonyl-CoA + oxidized ferredoxin + 2 ADP + 2 phosphate (3-fluorobenzoyl-CoA is converted only to the fluorinated cyclic dienoyl-CoA compound) [Kuntze 2011]; reactions under anaerobic conditions [Kuntze 2011]; 2-fluorobenzoyl-CoA + reduced ferredoxin + 2 ATP + 2 H2O -> 2-fluorocyclohexa-1,5-diene-1-carbonyl-CoA + oxidized ferredoxin + 2 ADP + 2 phosphate (high activity) [BRENDA reference 763255]; 3-chlorobenzoyl-CoA + reduced ferredoxin + 2 ATP + 2 H2O -> 3-chlorocyclohexa-1,5-diene-1-carbonyl-CoA + oxidized ferredoxin + 2 ADP + 2 phosphate (high activity) [BRENDA reference 763255]; 3-hydroxybenzoyl-CoA + reduced ferredoxin + 2 ATP + 2 H2O -> 3-hydroxycyclohexa-1,5-diene-1-carbonyl-CoA + oxidized ferredoxin + 2 ADP + 2 phosphate (high activity) [BRENDA reference 763255]; 3-methylbenzoyl-CoA + reduced ferredoxin + 2 ATP + 2 H2O -> 3-methylcyclohexa-1,5-diene-1-carbonyl-CoA + oxidized ferredoxin + 2 ADP + 2 phosphate (best substrate of enzyme MBRTcl) [BRENDA reference 763255]; benzoyl-CoA + reduced ferredoxin + 2 ATP + 2 H2O -> cyclohexa-1,5-diene-1-carbonyl-CoA + oxidized ferredoxin + 2 ADP + 2 phosphate (high activity) [BRENDA reference 763255]; enzyme MBRTcl preferentially dearomatizes meta-substituted BzCoA analogues containing methyl-, chloro-, or hydroxy-functionalities. With these substrates, relative specific activities compared with BzCoA are substantially higher with enzyme MBRTcl than with BCRTar from Thauera aromatica. MBRTcl also converts para-substituted halo- and methyl-BzCoA analogues that are not converted by BCRTar. Exceptions are 3-fluoro- and 4-fluorobenzoyl-CoA that serve as substrates for both enzymes. MBRTcl appears to be less sensitive to steric effects of meta- and para-positioned substituents than BCRTar. But neither of the two enzymes reduces heterocyclic nicotinoyl-CoA, and 4-hydroxybenzoyl-CoA is a poor substrate for both enzymes. Formation of the corresponding two electron-reduced 1,5-dienoyl-CoA analogues is confirmed by ESI-Q-TOF-MS analysis, substrate specificity, overview. The activity enzyme assay uses Ti(III) citrate as artificial electron donor [BRENDA reference 763255]
Cofactors in Thauera chlorobenzoica: ATP [Kuntze 2011, BRENDA reference 763255]; Ferredoxin [Kuntze 2011, BRENDA reference 763255]; Fe-S center (11.6 iron ions per MBRTcl as determined by a spectrophotometric assay, suggesting the presence of three [4Fe-4S] clusters) [BRENDA reference 763255]; the enzyme is fully active with Ti(III) citrate, and 53% active with dithionite, but reduced methyl viologen is a poor cofactor for enzyme MBRTcl [BRENDA reference 763255]
Metals and ions in Thauera chlorobenzoica: Mg2+ (required, reductive dehalogenation of 3-chlorobenzoyl-CoA is oxygen sensitive and strictly dependent on the presence of ATP and Ti(III)-citrate) [Kuntze 2011]; Fe2+ (in the iron-sulfur clusters, 11.6 iron ions per MBRTcl as determined by a spectrophotometric assay, suggesting the presence of three [4Fe-4S] clusters) [BRENDA reference 763255]; Mg2+ (required) [BRENDA reference 763255]
Activators (+) in Thauera chlorobenzoica: Ti(III)-citrate (required, reductive dehalogenation of 3-chlorobenzoyl-CoA is oxygen sensitive and strictly dependent on the presence of ATP and Ti(III)-citrate) [Kuntze 2011]
Inhibitors (-) in Thauera chlorobenzoica: O2 (reductive dehalogenation of 3-chlorobenzoyl-CoA is oxygen sensitive and strictly dependent on the presence of ATP and Ti(III)-citrate) [Kuntze 2011]; O2 (the enzyme is severely susceptible to loss of activity upon contact with oxygen with a half-life time in air of around 30 s) [BRENDA reference 763255]
Specific activity in Thauera chlorobenzoica: 0.022 µmol/min/mg (specific activtity with 3-bromo-halogenated benzoyl-CoA as substrate with extracts from cells grown on benzoate, pH 7.3, 30°C) [Kuntze 2011]; 0.022 µmol/min/mg (specific activtity with 3-chloro-halogenated benzoyl-CoA as substrate with extracts from cells grown on 3-bromobenzoate, pH 7.3, 30°C) [Kuntze 2011]; 0.025 µmol/min/mg (specific activtity with 3-bromo-halogenated benzoyl-CoA as substrate with extracts from cells grown on 3-chlorobenzoate, pH 7.3, 30°C) [Kuntze 2011]; 0.025 µmol/min/mg (specific activtity with 3-chloro-halogenated benzoyl-CoA as substrate with extracts from cells grown on benzoate, pH 7.3, 30°C) [Kuntze 2011]; 0.0275 µmol/min/mg (specific activtity with 3-bromo-halogenated benzoyl-CoA as substrate with extracts from cells grown on 3-bromobenzoate, pH 7.3, 30°C) [Kuntze 2011]; 0.0275 µmol/min/mg (specific activtity with benzoyl-CoA as substrate with extracts from cells grown on 3-chlorobenzoate, pH 7.3, 30°C) [Kuntze 2011]; 0.0335 µmol/min/mg (specific activtity with 3-chloro-halogenated benzoyl-CoA as substrate with extracts from cells grown on 3-chlorobenzoate, pH 7.3, 30°C) [Kuntze 2011]; 0.041 µmol/min/mg (specific activtity with benzoyl-CoA as substrate with extracts from cells grown on 3-bromobenzoate, pH 7.3, 30°C) [Kuntze 2011]; 0.045 µmol/min/mg (specific activtity with benzoyl-CoA as substrate with extracts from cells grown on benzoate, pH 7.3, 30°C) [Kuntze 2011]; 0.212 µmol/min/mg (pH 7.3, 30°C, benzoyl-CoA reduction activity) [BRENDA reference 763255]
Function in Thauera chlorobenzoica: metabolism (proposed role of class I benzoyl-CoA reductase in the metabolism of halobenzoates, overview) [Kuntze 2011]; 3-chloro/3-bromobenzoyl-CoA dehalogenation/elimination activity is equally present in extracts from Thauera chlorobenzoica grown on 3-chlorobenzoate and benzoate suggesting that no 3-Cl-benzoate-specific class I BCR is induced [Kuntze 2011]; evolution (class I BCRs belong to the BCR/2-hydroxyacyl-CoA dehydratase (HAD) radical enzyme family, which are all composed of two functional modules. The reductase from Thauera chlorobenzoica represents the prototype of a distinct subclass of ATP-dependent BCRs that are proposed to be involved in the degradation of methyl-substituted BzCoA analogues. Phylogenetic tree of the BCR/HAD family of radical enzymes, overview. Discovery of another subclass of ATP-dependent BCRs putatively specific for the conversion of 3- or 4-methyl-BzCoA, the phylogenetic analysis of the designated active-site subunits of class I BCRs (referred to as BcrB or BzdO) shows that MBR-like enzymes do not affiliate with Thauera and Azoarcus subclass BCRs. Instead, they group with a separated cluster of class I BCRs from alpha,beta,delta-proteobacteria but also from a number of distinct phyla, thus referred to as the MBR subclass of ATP-dependent BCRs) [BRENDA reference 763255]; metabolism (catalytically versatile benzoyl-CoA reductase is the key enzyme in the degradation of methyl- and halobenzoates in denitrifying bacteria) [BRENDA reference 763255]; physiological function (BCRTar and MBRTcl both catalyze the Ti(III) citrate-dependent reduction of BzCoA to 1,5-dienoyl-CoA, strictly depended on the presence of MgATP) [BRENDA reference 763255]
Expression in Thauera chlorobenzoica: reductive dehalogenase activity is not specifically induced by the halogenated aromatic growth substrates [Kuntze 2011]
Subunits in Thauera chlorobenzoica: heterotetramer (the enzyme is consisting of subunits A-D) [BRENDA reference 763255]
Molecular weight in Thauera chlorobenzoica: 140000 Da (MBRTcl, gel filtration) [BRENDA reference 763255]; 152000 Da (amino acid sequence calculation) [BRENDA reference 763255]
pH optimum in Thauera chlorobenzoica: 7.3 (assay at) [Kuntze 2011]; 7.3 [BRENDA reference 763255]
pH range in Thauera chlorobenzoica: 6.3-8.8 (68% of maximal activity at pH 6.3 and 88% at pH 8.8) [BRENDA reference 763255]
Temperature optimum in Thauera chlorobenzoica: 30 °C (assay at) [Kuntze 2011]
Oxidation stability in Thauera chlorobenzoica: the enzyme is severely susceptible to loss of activity upon contact with oxygen with a half-life time in air of around 30 s [BRENDA reference 763255]
Cloning in Thauera chlorobenzoica: recombinant expression of Strep-tagged enzyme in Escherichia coli strain MC4100 [BRENDA reference 763255]
Purification in Thauera chlorobenzoica: recombinant Strep-tagged enzyme from Escherichia coli strain MC4100 by affinity chromatography and ultrafiltration [BRENDA reference 763255]
Application in Thauera chlorobenzoica: analysis (the detection of benzoyl-CoA reductase genes from bacterial pure cultures and environmental samples can be used to determine the genetic capability for anaerobic degradation of aromatic compounds and to monitor the anaerobic degradation of many different aromatic compounds in the environment. Sequence divergence of benzoyl-CoA reductase genes could be used to identify and distinguish among different bacterial populations degrading aromatic compounds in various environments. Microarray or real-time PCR amplification with specific primers for different types of benzoyl-CoA reductase genes could be applicable in environmental studies to determine which types are dominant and activated in particular environmental conditions and to evaluate the population response to variation in environmental factors. The first step in this approach is described) [Song 2005]
Names used in Thauera chlorobenzoica: ATP-dependent benzoyl-CoA reductase (class I) [Kuntze 2011]; ATP-dependent class I benzoyl-CoA reductase [Kuntze 2011]; BCR [Kuntze 2011, BRENDA reference 763255]; class I BCR [Kuntze 2011]; halobenzoyl-CoA reductase [Kuntze 2011]; 3-methylbenzoyl-CoA reductase [BRENDA reference 763255]; ATP-dependent BCR [BRENDA reference 763255]; class I benzoyl-CoA reductase [BRENDA reference 763255]; class I BzCoA reductase [BRENDA reference 763255]; MbR [BRENDA reference 763255]; MBRTcl [BRENDA reference 763255]

References:
[Schneider 1997] Schneider, S.; Mohamed, M.E.S.; Fuchs, G. Anaerobic metabolism of L-phenylalanine via benzoyl-CoA in the denitrifying bacterium Thauera aromatica (1997), Arch. Microbiol., 168, 310-320.
[Boll  1998] Boll , M.; Fuchs, G. Identification, and characterization of the natural electron donor ferredoxin and of FAD as a possible prosthetic group of benzoyl-CoA reductase (dearomatizing), a key enzyme of anaerobic aromatic metabolism (1998), Eur. J. Biochem., 251, 946-954.
[Boll 1997] Boll, M.; Albracht, S.S.P.; Fuchs, G. Benzoyl-CoA reductase (dearomatizing), a key enzyme of anaerobic aromatic metabolism. A study of adenosinetriphosphatase activity, ATP stoichiometry of the reaction and EPR properties of the enzyme (1997), Eur. J. Biochem., 244, 840-851.
[Boll 1995] Boll, M.; Fuchs, G. Benzoyl-coenzyme A reductase (dearomatizing), a key enzyme of anaerobic aromatic metabolism. ATP dependence of the reaction, purification and some properties of the enzyme from Thaurea aromatica strain K172 (1995), Eur. J. Biochem., 234, 921-933.
[Breese 1998] Breese, K.; Boll, M.; Alt-Morbe, J.; Schagger, H.; Fuchs, G. Genes coding the benzoyl-CoA pathway of anaerobic metabolism in the bacterium Thauera aromatica (1998), Eur. J. Biochem., 256, 148-154.
[Boll 2000] Boll, M.; Laempe, D.; Eisenreich, W.; Bachers, A.; Mittelberger, T.; Heinze, J.; Fuchs, G. Nonaromatic products from anoxic conversion of benzoyl-CoA with benzoyl-CoA reductase and cyclohexa-1,5-diene-1-carbonyl-CoA hydratase (2000), J. Biol. Chem., 275, 21889-21895.
[Heider 1998] Heider, J.; Boll, M.; Breese, K.; Breinig, S.; Ebenau-Jehle, C.; Feil, U.; Gad'on, N.; Laempe, D.; Leuthner, B.; Mohamed, M.E.S.; Schneider, S.; Burchhardt, G.; Fuchs, G. Differential induction of enzymes involved in anaerobic metabolism of aromatic compounds in the denitrifying bacterium Thauera aromatica (1998), Arch. Microbiol., 170, 120-131.
[Mobitz 2004] Mobitz, H.; Friedrich, T.; Boll, M. Substrate binding and reduction of benzoyl-CoA reductase: evidence for nucleotide-dependent conformational changes (2004), Biochemistry, 43, 1376-1385.
[Unciuleac 2001] Unciuleac, M.; Boll, M. Mechanism of ATP-driven electron transfer catalyzed by the benzene ring-reducing enzyme benzoyl-CoA reductase (2001), Proc. Natl. Acad. Sci. USA, 98, 13619-13624.
[Song 2005] Song, B.; Ward, B.B.; Appl. Environ. Microbiol. 71, 2036-2045 (2005) Genetic diversity of benzoyl coenzyme a reductase genes detected in denitrifying isolates and estuarine sediment communities
[Carmona 2005] Carmona, M.; Diaz, E. Iron-reducing bacteria unravel novel strategies for the anaerobic catabolism of aromatic compounds (2005), Mol. Microbiol., 58, 1210-1215.
[Thiele 2008] Thiele, B.; Rieder, O.; Golding, B.T.; Mueller, M.; Boll, M. Mechanism of enzymatic Birch reduction: stereochemical course and exchange reactions of benzoyl-CoA reductase (2008), J. Am. Chem. Soc., 130, 14050-14051.
[Kuntze 2011] Kuntze, K.; Kiefer, P.; Baumann, S.; Seifert, J.; von Bergen, M.; Vorholt, J.; Boll, M. Enzymes involved in the anaerobic degradation of meta-substituted halobenzoates (2011), Mol. Microbiol., 82, 758-769.
[BRENDA reference 763255] BRENDA reference 763255